Alanine and aspartate metabolism in Lactococcus lactis subsp. cremoris MG1363
Subsystem of iNF517, a genome-scale metabolic model of Lactococcus lactis subsp. cremoris MG1363. It holds 1 reaction and 1 gene.

- 2-Oxoglutarate + L-Aspartate ⇌ L-Glutamate + Oxaloacetate in the cytosol. Aspartate transaminase (EC 2.6.1.1), encoded by LLMG_RS10105.